(Gal)2 (GlcNAc)1
KEGG glycan G00537

Properties:
* Mass: 545.5
* Composition: (Gal)2 (GlcNAc)1

Cross-references:
* CCSD
* :
* 217
* 3546
* 3547
* 5592
* 5593
* 5594
* 5596
* 8672
* 9416
* 10840
* 11026
* 12175
* 12998
* 14152
* 16975
* 18739
* 24442
* 26472
* 33141
* 40470
* 45363
* GlyTouCan:
* G23041XK
* JCGGDB:
* JCGG-STR008132
